Relations of Homo sapiens PDSS1 in Comparative Toxicogenomics Database, through Pathway Commons
Gene-to-gene relations here were derived automatically, often by joining two papers through a shared chemical. They need not mean that one gene acts on the other.

PDSS1 has its expression controlled by PPARA [PMID 19710929].
PDSS1 is affected by 17beta-estradiol [PMID 19484750, 23019147, 31614463]; Copper [PMID 20971185]; GW 4064 [PMID 30611723]; Resveratrol [PMID 19167446]; S-(1,2-dichlorovinyl)-L-cysteine [PMID 35811015]; all-trans-retinoic acid [PMID 23724009]; atrazine [PMID 22378314]; benzo[a]pyrene diol epoxide I [PMID 20382639]; bisphenol A [PMID 26063408, 29275510]; calcitriol [PMID 21592394]; carbonyl cyanide p-trifluoromethoxyphenylhydrazone [PMID 21308897]; cisplatin [PMID 21858171, 27392435]; copper(II) sulfate [PMID 19549813]; coumestrol [PMID 19167446]; cyclosporin A [PMID 20106945, 25270620, 27989131]; dioxygen [PMID 26516004]; doxorubicin [PMID 29803840]; farnesol [PMID 30611723]; hydrogen peroxide [PMID 20044591, 21308897]; lipopolysaccharide [PMID 35811015]; nickel atom [PMID 25583101]; oleic acid [PMID 30611723]; paracetamol [PMID 21420995, 29067470]; pirinixic acid [PMID 19710929]; piroxicam [PMID 21858171].
PDSS1 is affected by silicon dioxide [PMID 25895662]; sodium arsenite [PMID 28595984, 34032870]; testosterone [PMID 21592394]; thapsigargin [PMID 22378314]; trichostatin A [PMID 28542535]; tunicamycin [PMID 22378314]; urethane [PMID 28818685]; valproic acid [PMID 19101580, 23179753, 25979313].